Reaction: 2-Hydroxy-1,4-benzoquinone <=> p-Benzoquinone + H2O
KEGG reaction R06854

Equation
2-Hydroxy-1,4-benzoquinone <=> p-Benzoquinone + H2O

Compounds
  H2O (C00001, H2O)
  p-Benzoquinone (C00472, C6H4O2)
  2-Hydroxy-1,4-benzoquinone (C07103, C6H4O3)

Substrate-product pairs
  p-Benzoquinone / 2-Hydroxy-1,4-benzoquinone (RC01129)

Pathways
  Aminobenzoate degradation (map00627)
  Microbial metabolism in diverse environments (map01120)

Enzymes
  (EC 1.1.-.-)

Comment
  2-hydroxy-1,4-benzoquinone 2-reductase
